Pathway figure: Plant Salicylic Acid Signalling Pathway Regulates the Infection of a Biotrophic Pathogen in Grasses Associated with an Epichloë Endophyte
Paper: The Plant Salicylic Acid Signalling Pathway Regulates the Infection of a Biotrophic Pathogen in Grasses Associated with an Epichloë Endophyte. Ming-Zhu Kou, et al. J Fungi (Basel). 2021 Aug;7(8):633. PMC8399569, F5
Text mining of the figure suggests these Homo sapiens genes: COIL, MYC, PLD1, AOC3

Caption: Changes in expression levels of plant genes associated with the salicylic acid (SA, panel A) and jasmonic acid (JA, panel B) signalling pathways given the presence of the fungal endophyte Epichloë gansuensis (E+), the fungal pathogen Blumeria graminis (P+) and both fungi (E+P+) on Achnatherum inebrians plants. The gene expression levels were measured at four weeks after the pathogen inoculation of plants. Proteins and enzymes are shown in bold. Arrows indicate positive regulation and truncated connectors indicate the opposite. Abbreviations: PAL, phenylalanine ammonia lyase; ICS, isochorismate synthase; MeSA, methyl salicylate; SAMT, salicylate-O-methyl transferase; NPR1, nonexpressor of PR genes 1; TGA, TGACG sequence-specific binding protein; WRKY, (T)TGAC(C/T) sequence-specific binding protein; PR1, pathogenesis-related protein 1; FAD, omega-3 fatty acid desaturase; PLD, phospholipase D; PLA1, plastochron1; LOX, lipoxygenase; 13-HPOT, 13-hydroperoxyoctadeca-9,11,15-trienoic acid; AOS, allene oxide synthase; 12,13-EOT, 12,13-epoxyoctadeca-9,11,15-trienoic acid; AOC, allene oxide cyclase; OPDA, 12-oxo-phytodienoic acid; OPR, oxophytodienoic acid reductase; OPC8:0, 3-oxo-2-(cis-2’-pentenyl)cyclopentane-1-octanoic acid; ACX, acyl coenzyme-A oxidase; OPC, OPC-8:0 CoA ligase1; JMT, jasmonic acid carboxyl methyltransferase; MeJA, methyl jasmonate; JAR1, jasmonoyl--L-amino acid synthetase JAR1; JA-Ile, JA-isoleucine conjugate; COI1, coronatine-insensitive protein 1; JAZ, jasmonate ZIM domain; MYC2, bHLH transcription factor; PPOF, polyphenol oxidase F, chloroplastic; PPOB, polyphenol oxidase E, chloroplastic-like; TD2, threonine dehydratase 2 biosynthetic, chloroplastic; LapA, leucine aminopeptidasee, chloroplastic; LeARG1, arginase 1. Red and blue colors on cells indicate significant differences in gene expression levels expressed as log2 fold changes (FC) (n = 3). FC- and p-values of each gene are presented in .
